Curated chemical-gene interactions, Comparative Toxicogenomics Database (part 4 of 9)
Organism: Rattus norvegicus

- [the compound co-treated with perfluorooctanoic acid] results in increased expression of FASN mRNA (PMID 35163327)
- [the compound co-treated with perfluorooctanoic acid] results in decreased expression of FASTKD2 mRNA (PMID 35163327)
- [the compound co-treated with perfluorooctanoic acid] results in decreased expression of FAT2 mRNA (PMID 35163327)
- [the compound co-treated with perfluorooctanoic acid] results in decreased expression of FAXC mRNA (PMID 35163327)
- [the compound co-treated with perfluorooctanoic acid] results in decreased expression of FBLIM1 mRNA (PMID 35163327)
- [the compound co-treated with perfluorooctanoic acid] results in increased expression of FBN1 mRNA (PMID 35163327)
- [the compound co-treated with perfluorooctanoic acid] results in decreased expression of FBN2 mRNA (PMID 35163327)
- [the compound co-treated with perfluorooctanoic acid] results in decreased expression of FBP1 mRNA (PMID 35163327)
- [the compound co-treated with perfluorooctanoic acid] results in increased expression of FBXO32 mRNA (PMID 35163327)
- [the compound co-treated with perfluorooctanoic acid] results in decreased expression of FBXO40 mRNA (PMID 35163327)
- [the compound co-treated with perfluorooctanoic acid] results in decreased expression of FCAMR mRNA (PMID 35163327)
- [the compound co-treated with perfluorooctanoic acid] results in decreased expression of FCGBP mRNA (PMID 35163327)
- [the compound co-treated with perfluorooctanoic acid] results in increased expression of FCGBPL1 mRNA (PMID 35163327)
- [the compound co-treated with perfluorooctanoic acid] results in increased expression of FDXR mRNA (PMID 35163327)
- [the compound co-treated with perfluorooctanoic acid] results in decreased expression of FERMT1 mRNA (PMID 35163327)
- [the compound co-treated with perfluorooctanoic acid] results in decreased expression of FGD6 mRNA (PMID 35163327)
- [the compound co-treated with perfluorooctanoic acid] results in increased expression of FGF1 mRNA (PMID 35163327)
- [the compound co-treated with perfluorooctanoic acid] results in increased expression of FGF10 mRNA (PMID 35163327)
- [the compound co-treated with perfluorooctanoic acid] results in decreased expression of FGF13 mRNA (PMID 35163327)
- [the compound co-treated with perfluorooctanoic acid] results in increased expression of FGF18 mRNA (PMID 35163327)
- [the compound co-treated with perfluorooctanoic acid] results in decreased expression of FGFBP1 mRNA (PMID 35163327)
- [the compound co-treated with perfluorooctanoic acid] results in decreased expression of FGFR2 mRNA (PMID 35163327)
- [the compound co-treated with perfluorooctanoic acid] results in increased expression of FGFR3 mRNA (PMID 35163327)
- [the compound co-treated with perfluorooctanoic acid] results in increased expression of FGFRL1 mRNA (PMID 35163327)
- [the compound co-treated with perfluorooctanoic acid] results in decreased expression of FHDC1 mRNA (PMID 35163327)
- [the compound co-treated with perfluorooctanoic acid] results in decreased expression of FHL1 mRNA (PMID 35163327)
- [the compound co-treated with perfluorooctanoic acid] results in decreased expression of FHL3 mRNA (PMID 35163327)
- [the compound co-treated with perfluorooctanoic acid] results in decreased expression of FHOD3 mRNA (PMID 35163327)
- [the compound co-treated with perfluorooctanoic acid] results in decreased expression of FIBCD1 mRNA (PMID 35163327)
- [the compound co-treated with perfluorooctanoic acid] results in decreased expression of FIBIN mRNA (PMID 35163327)
- [the compound co-treated with perfluorooctanoic acid] results in decreased expression of FITM1 mRNA (PMID 35163327)
- [the compound co-treated with perfluorooctanoic acid] results in increased expression of FITM2 mRNA (PMID 35163327)
- [the compound co-treated with perfluorooctanoic acid] results in increased expression of FJX1 mRNA (PMID 35163327)
- [the compound co-treated with perfluorooctanoic acid] results in decreased expression of FLNC mRNA (PMID 35163327)
- [the compound co-treated with perfluorooctanoic acid] results in decreased expression of FLT4 mRNA (PMID 35163327)
- [the compound co-treated with perfluorooctanoic acid] results in increased expression of FMOD mRNA (PMID 35163327)
- [the compound co-treated with perfluorooctanoic acid] results in increased expression of FN1 mRNA (PMID 35163327)
- [the compound co-treated with perfluorooctanoic acid] results in decreased expression of FN3K mRNA (PMID 35163327)
- [the compound co-treated with perfluorooctanoic acid] results in decreased expression of FNBP1L mRNA (PMID 35163327)
- [the compound co-treated with perfluorooctanoic acid] results in decreased expression of FNDC7 mRNA (PMID 35163327)
- [the compound co-treated with perfluorooctanoic acid] results in increased expression of FOXA1 mRNA (PMID 35163327)
- [the compound co-treated with perfluorooctanoic acid] results in decreased expression of FOXC2 mRNA (PMID 35163327)
- [the compound co-treated with perfluorooctanoic acid] results in decreased expression of FOXE1 mRNA (PMID 35163327)
- [the compound co-treated with perfluorooctanoic acid] results in decreased expression of FOXN1 mRNA (PMID 35163327)
- [the compound co-treated with perfluorooctanoic acid] results in increased expression of FOXP1 mRNA (PMID 35163327)
- [the compound co-treated with perfluorooctanoic acid] results in decreased expression of FOXP4 mRNA (PMID 35163327)
- [the compound co-treated with perfluorooctanoic acid] results in increased expression of FOXP4 mRNA (PMID 35163327)
- [the compound co-treated with perfluorooctanoic acid] results in decreased expression of FRMPD4 mRNA (PMID 35163327)
- [the compound co-treated with perfluorooctanoic acid] results in increased expression of FRY mRNA (PMID 35163327)
- [the compound co-treated with perfluorooctanoic acid] results in decreased expression of FSD1L mRNA (PMID 35163327)
- [the compound co-treated with perfluorooctanoic acid] results in decreased expression of FSD2 mRNA (PMID 35163327)
- [the compound co-treated with perfluorooctanoic acid] results in decreased expression of FTCD mRNA (PMID 35163327)
- [the compound co-treated with perfluorooctanoic acid] results in increased expression of FTL1 mRNA (PMID 35163327)
- [the compound co-treated with perfluorooctanoic acid] results in decreased expression of FUT1 mRNA (PMID 35163327)
- [the compound co-treated with perfluorooctanoic acid] results in decreased expression of FUT4 mRNA (PMID 35163327)
- [the compound co-treated with perfluorooctanoic acid] results in decreased expression of FXR1 mRNA (PMID 35163327)
- [the compound co-treated with perfluorooctanoic acid] results in increased expression of FXYD2 mRNA (PMID 35163327)
- [the compound co-treated with perfluorooctanoic acid] results in increased expression of FXYD5 mRNA (PMID 35163327)
- [the compound co-treated with perfluorooctanoic acid] results in decreased expression of FZD3 mRNA (PMID 35163327)
- [the compound co-treated with perfluorooctanoic acid] results in increased expression of FZD4 mRNA (PMID 35163327)
- [the compound co-treated with perfluorooctanoic acid] results in decreased expression of FZD7 mRNA (PMID 35163327)
- [the compound co-treated with perfluorooctanoic acid] results in decreased expression of G0S2 mRNA (PMID 35163327)
- [the compound co-treated with perfluorooctanoic acid] results in increased expression of G0S2 mRNA (PMID 35163327)
- [the compound co-treated with perfluorooctanoic acid] results in decreased expression of G2E3 mRNA (PMID 35163327)
- [the compound co-treated with perfluorooctanoic acid] results in decreased expression of GABRP mRNA (PMID 35163327)
- [the compound co-treated with perfluorooctanoic acid] results in decreased expression of GALNT10 mRNA (PMID 35163327)
- [the compound co-treated with perfluorooctanoic acid] results in decreased expression of GALNT12 mRNA (PMID 35163327)
- [the compound co-treated with perfluorooctanoic acid] results in decreased expression of GAPDH mRNA (PMID 35163327)
- [the compound co-treated with perfluorooctanoic acid] results in increased expression of GAS6 mRNA (PMID 35163327)
- [the compound co-treated with perfluorooctanoic acid] results in increased expression of GATM mRNA (PMID 35163327)
- [the compound co-treated with perfluorooctanoic acid] results in increased expression of GBP7 mRNA (PMID 35163327)
- [the compound co-treated with perfluorooctanoic acid] results in increased expression of GCAT mRNA (PMID 35163327)
- [the compound co-treated with perfluorooctanoic acid] results in decreased expression of GCNT1 mRNA (PMID 35163327)
- [the compound co-treated with perfluorooctanoic acid] results in increased expression of GCSH mRNA (PMID 35163327)
- [the compound co-treated with perfluorooctanoic acid] results in increased expression of GDA mRNA (PMID 35163327)
- [the compound co-treated with perfluorooctanoic acid] results in decreased expression of GEN1 mRNA (PMID 35163327)
- [the compound co-treated with perfluorooctanoic acid] results in decreased expression of GGT6 mRNA (PMID 35163327)
- [the compound co-treated with perfluorooctanoic acid] results in increased expression of GHR mRNA (PMID 35163327)
- [the compound co-treated with perfluorooctanoic acid] results in increased expression of GIMAP5 mRNA (PMID 35163327)
- [the compound co-treated with perfluorooctanoic acid] results in increased expression of GIMAP9 mRNA (PMID 35163327)
- [the compound co-treated with perfluorooctanoic acid] results in increased expression of GJA4 mRNA (PMID 35163327)
- [the compound co-treated with perfluorooctanoic acid] results in decreased expression of GJB3 mRNA (PMID 35163327)
- [the compound co-treated with perfluorooctanoic acid] results in decreased expression of GLB1L2 mRNA (PMID 35163327)
- [the compound co-treated with perfluorooctanoic acid] results in increased expression of GLIS3 mRNA (PMID 35163327)
- [the compound co-treated with perfluorooctanoic acid] results in decreased expression of GLRB mRNA (PMID 35163327)
- [the compound co-treated with perfluorooctanoic acid] results in increased expression of GLRB mRNA (PMID 35163327)
- [the compound co-treated with perfluorooctanoic acid] results in decreased expression of GLS2 mRNA (PMID 35163327)
- [the compound co-treated with perfluorooctanoic acid] results in increased expression of GLYCAM1 mRNA (PMID 35163327)
- [the compound co-treated with perfluorooctanoic acid] results in increased expression of GM2A mRNA (PMID 35163327)
- [the compound co-treated with perfluorooctanoic acid] results in decreased expression of GMFB mRNA (PMID 35163327)
- [the compound co-treated with perfluorooctanoic acid] results in decreased expression of GMPR mRNA (PMID 35163327)
- [the compound co-treated with perfluorooctanoic acid] results in decreased expression of GNA14 mRNA (PMID 35163327)
- [the compound co-treated with perfluorooctanoic acid] affects the expression of GNAL mRNA (PMID 35163327)
- [the compound co-treated with perfluorooctanoic acid] results in increased expression of GNG10 mRNA (PMID 35163327)
- [the compound co-treated with perfluorooctanoic acid] results in increased expression of GNG11 mRNA (PMID 35163327)
- [the compound co-treated with perfluorooctanoic acid] results in increased expression of GNG13 mRNA (PMID 35163327)
- [the compound co-treated with perfluorooctanoic acid] results in increased expression of GNG5 mRNA (PMID 35163327)
- [the compound co-treated with perfluorooctanoic acid] results in decreased expression of GNRH1 mRNA (PMID 35163327)
- [the compound co-treated with perfluorooctanoic acid] results in decreased expression of GNS mRNA (PMID 35163327)
- [the compound co-treated with perfluorooctanoic acid] results in decreased expression of GOLGA7B mRNA (PMID 35163327)
- [the compound co-treated with perfluorooctanoic acid] results in decreased expression of GOT1 mRNA (PMID 35163327)
- [the compound co-treated with perfluorooctanoic acid] results in decreased expression of GP2 mRNA (PMID 35163327)
- [the compound co-treated with perfluorooctanoic acid] results in increased expression of GPAT3 mRNA (PMID 35163327)
- [the compound co-treated with perfluorooctanoic acid] results in decreased expression of GPC3 mRNA (PMID 35163327)
- [the compound co-treated with perfluorooctanoic acid] results in increased expression of GPD1 mRNA (PMID 35163327)
- [the compound co-treated with perfluorooctanoic acid] results in increased expression of GPIHBP1 mRNA (PMID 35163327)
- [the compound co-treated with perfluorooctanoic acid] results in increased expression of GPR1 mRNA (PMID 35163327)
- [the compound co-treated with perfluorooctanoic acid] results in decreased expression of GPR153 mRNA (PMID 35163327)
- [the compound co-treated with perfluorooctanoic acid] results in decreased expression of GPR37 mRNA (PMID 35163327)
- [the compound co-treated with perfluorooctanoic acid] results in increased expression of GPR88 mRNA (PMID 35163327)
- [the compound co-treated with perfluorooctanoic acid] results in decreased expression of GPRASP2 mRNA (PMID 35163327)
- [the compound co-treated with perfluorooctanoic acid] results in decreased expression of GPSM2 mRNA (PMID 35163327)
- [the compound co-treated with perfluorooctanoic acid] results in increased expression of GPT mRNA (PMID 35163327)
- [the compound co-treated with perfluorooctanoic acid] results in increased expression of GPX7 mRNA (PMID 35163327)
- [the compound co-treated with perfluorooctanoic acid] results in decreased expression of GRAMD1C mRNA (PMID 35163327)
- [the compound co-treated with perfluorooctanoic acid] results in increased expression of GRB10 mRNA (PMID 35163327)
- [the compound co-treated with perfluorooctanoic acid] results in increased expression of GRB7 mRNA (PMID 35163327)
- [the compound co-treated with perfluorooctanoic acid] results in decreased expression of GRIA3 mRNA (PMID 35163327)
- [the compound co-treated with perfluorooctanoic acid] results in decreased expression of GRIA4 mRNA (PMID 35163327)
- [the compound co-treated with perfluorooctanoic acid] results in decreased expression of GRID2 mRNA (PMID 35163327)
- [the compound co-treated with perfluorooctanoic acid] results in decreased expression of GRID2IP mRNA (PMID 35163327)
- [the compound co-treated with perfluorooctanoic acid] results in increased expression of GRIFIN mRNA (PMID 35163327)
- [the compound co-treated with perfluorooctanoic acid] results in increased expression of GRIK3 mRNA (PMID 35163327)
- [the compound co-treated with perfluorooctanoic acid] results in decreased expression of GRIN1 mRNA (PMID 35163327)
- [the compound co-treated with perfluorooctanoic acid] results in increased expression of GRIN2D mRNA (PMID 35163327)
- [the compound co-treated with perfluorooctanoic acid] results in decreased expression of GRIN3A mRNA (PMID 35163327)
- [the compound co-treated with perfluorooctanoic acid] results in decreased expression of GRM8 mRNA (PMID 35163327)
- [the compound co-treated with perfluorooctanoic acid] affects the expression of GRPEL1 mRNA (PMID 35163327)
- [the compound co-treated with perfluorooctanoic acid] results in decreased expression of GSDMA mRNA (PMID 35163327)
- [the compound co-treated with perfluorooctanoic acid] results in increased expression of GSTM1 mRNA (PMID 35163327)
- [the compound co-treated with perfluorooctanoic acid] results in increased expression of GSTM2 mRNA (PMID 35163327)
- [the compound co-treated with perfluorooctanoic acid] results in decreased expression of GSTT4 mRNA (PMID 35163327)
- [the compound co-treated with perfluorooctanoic acid] results in decreased expression of GUCY1B2 mRNA (PMID 35163327)
- [the compound co-treated with perfluorooctanoic acid] results in decreased expression of GULP1 mRNA (PMID 35163327)
- [the compound co-treated with perfluorooctanoic acid] results in increased expression of GYS2 mRNA (PMID 35163327)
- [the compound co-treated with perfluorooctanoic acid] results in decreased expression of H2AFV mRNA (PMID 35163327)
- [the compound co-treated with perfluorooctanoic acid] results in decreased expression of H2AFY2 mRNA (PMID 35163327)
- [the compound co-treated with perfluorooctanoic acid] results in decreased expression of H2AZ1 mRNA (PMID 35163327)
- [the compound co-treated with perfluorooctanoic acid] affects the expression of HACD1 mRNA (PMID 35163327)
- [the compound co-treated with perfluorooctanoic acid] results in increased expression of HAGH mRNA (PMID 35163327)
- [the compound co-treated with perfluorooctanoic acid] results in decreased expression of HAP1 mRNA (PMID 35163327)
- [the compound co-treated with perfluorooctanoic acid] results in increased expression of HBA-A1 mRNA (PMID 35163327)
- [the compound co-treated with perfluorooctanoic acid] results in increased expression of HCAR1 mRNA (PMID 35163327)
- [the compound co-treated with perfluorooctanoic acid] results in increased expression of HCAR2 mRNA (PMID 35163327)
- [the compound co-treated with perfluorooctanoic acid] affects the expression of HCN4 mRNA (PMID 35163327)
- [the compound co-treated with perfluorooctanoic acid] results in decreased expression of HEATR3 mRNA (PMID 35163327)
- [the compound co-treated with perfluorooctanoic acid] results in increased expression of HEBP1 mRNA (PMID 35163327)
- [the compound co-treated with perfluorooctanoic acid] results in increased expression of HEPACAM mRNA (PMID 35163327)
- [the compound co-treated with perfluorooctanoic acid] affects the expression of HEPHL1 mRNA (PMID 35163327)
- [the compound co-treated with perfluorooctanoic acid] results in increased expression of HES1 mRNA (PMID 35163327)
- [the compound co-treated with perfluorooctanoic acid] results in increased expression of HEY1 mRNA (PMID 35163327)
- [the compound co-treated with perfluorooctanoic acid] results in decreased expression of HHATL mRNA (PMID 35163327)
- [the compound co-treated with perfluorooctanoic acid] results in decreased expression of HIAT1-PS1 mRNA (PMID 35163327)
- [the compound co-treated with perfluorooctanoic acid] results in increased expression of HIGD1A mRNA (PMID 35163327)
- [the compound co-treated with perfluorooctanoic acid] results in decreased expression of HINT3 mRNA (PMID 35163327)
- [the compound co-treated with perfluorooctanoic acid] results in increased expression of HIPK2 mRNA (PMID 35163327)
- [the compound co-treated with perfluorooctanoic acid] results in decreased expression of HIST3H2BA mRNA (PMID 35163327)
- [the compound co-treated with perfluorooctanoic acid] results in increased expression of HIVEP3 mRNA (PMID 35163327)
- [the compound co-treated with perfluorooctanoic acid] results in decreased expression of HJV mRNA (PMID 35163327)
- [the compound co-treated with perfluorooctanoic acid] results in decreased expression of HMCN1 mRNA (PMID 35163327)
- [the compound co-treated with perfluorooctanoic acid] results in decreased expression of HMGA1 mRNA (PMID 35163327)
- [the compound co-treated with perfluorooctanoic acid] results in decreased expression of HMGB2 mRNA (PMID 35163327)
- [the compound co-treated with perfluorooctanoic acid] results in decreased expression of HMGB2L1 mRNA (PMID 35163327)
- [the compound co-treated with perfluorooctanoic acid] results in decreased expression of HMGB3 mRNA (PMID 35163327)
- [the compound co-treated with perfluorooctanoic acid] results in decreased expression of HNRNPC mRNA (PMID 35163327)
- [the compound co-treated with perfluorooctanoic acid] results in decreased expression of HOXB2 mRNA (PMID 35163327)
- [the compound co-treated with perfluorooctanoic acid] results in decreased expression of HOXC13 mRNA (PMID 35163327)
- [the compound co-treated with perfluorooctanoic acid] results in increased expression of HOXC8 mRNA (PMID 35163327)
- [the compound co-treated with perfluorooctanoic acid] results in increased expression of HOXD8 mRNA (PMID 35163327)
- [the compound co-treated with perfluorooctanoic acid] results in decreased expression of HPN mRNA (PMID 35163327)
- [the compound co-treated with perfluorooctanoic acid] results in decreased expression of HRASLS mRNA (PMID 35163327)
- [the compound co-treated with perfluorooctanoic acid] results in decreased expression of HRC mRNA (PMID 35163327)
- [the compound co-treated with perfluorooctanoic acid] results in increased expression of HRCT1 mRNA (PMID 35163327)
- [the compound co-treated with perfluorooctanoic acid] results in increased expression of HRH3 mRNA (PMID 35163327)
- [the compound co-treated with perfluorooctanoic acid] results in increased expression of HS3ST5 mRNA (PMID 35163327)
- [the compound co-treated with perfluorooctanoic acid] results in increased expression of HSD11B2 mRNA (PMID 35163327)
- [the compound co-treated with perfluorooctanoic acid] results in decreased expression of HSD17B14 mRNA (PMID 35163327)
- [the compound co-treated with perfluorooctanoic acid] results in decreased expression of HSD3B3 mRNA (PMID 35163327)
- [the compound co-treated with perfluorooctanoic acid] results in increased expression of HSD3B7 mRNA (PMID 35163327)
- [the compound co-treated with perfluorooctanoic acid] results in increased expression of HSPA12A mRNA (PMID 35163327)
- [the compound co-treated with perfluorooctanoic acid] results in increased expression of HSPA12B mRNA (PMID 35163327)
- [the compound co-treated with perfluorooctanoic acid] results in decreased expression of HSPA1A mRNA (PMID 35163327)
- [the compound co-treated with perfluorooctanoic acid] results in decreased expression of HSPA1L mRNA (PMID 35163327)
- [the compound co-treated with perfluorooctanoic acid] results in increased expression of HSPB1 mRNA (PMID 35163327)
- [the compound co-treated with perfluorooctanoic acid] results in decreased expression of HSPB2 mRNA (PMID 35163327)
- [the compound co-treated with perfluorooctanoic acid] results in decreased expression of HSPB3 mRNA (PMID 35163327)
- [the compound co-treated with perfluorooctanoic acid] results in decreased expression of HSPB6 mRNA (PMID 35163327)
- [the compound co-treated with perfluorooctanoic acid] results in decreased expression of HSPB7 mRNA (PMID 35163327)
- [the compound co-treated with perfluorooctanoic acid] results in decreased expression of HSPB8 mRNA (PMID 35163327)
- [the compound co-treated with perfluorooctanoic acid] results in decreased expression of HUNK mRNA (PMID 35163327)
- [the compound co-treated with perfluorooctanoic acid] results in increased expression of ICAM2 mRNA (PMID 35163327)
- [the compound co-treated with perfluorooctanoic acid] affects the expression of ICOSLG mRNA (PMID 35163327)
- [the compound co-treated with perfluorooctanoic acid] results in increased expression of ID1 mRNA (PMID 35163327)
- [the compound co-treated with perfluorooctanoic acid] results in increased expression of ID3 mRNA (PMID 35163327)
- [the compound co-treated with perfluorooctanoic acid] affects the expression of IER3 mRNA (PMID 35163327)
- [the compound co-treated with perfluorooctanoic acid] results in increased expression of IER5L mRNA (PMID 35163327)
- [the compound co-treated with perfluorooctanoic acid] results in decreased expression of IFI27 mRNA (PMID 35163327)
- [the compound co-treated with perfluorooctanoic acid] results in decreased expression of IFI27L2B mRNA (PMID 35163327)
- [the compound co-treated with perfluorooctanoic acid] results in increased expression of IFIT2 mRNA (PMID 35163327)
- [the compound co-treated with perfluorooctanoic acid] results in increased expression of IFIT3 mRNA (PMID 35163327)
- [the compound co-treated with perfluorooctanoic acid] results in decreased expression of IFT81 mRNA (PMID 35163327)
- [the compound co-treated with perfluorooctanoic acid] results in increased expression of IGDCC3 mRNA (PMID 35163327)
- [the compound co-treated with perfluorooctanoic acid] results in increased expression of IGF1 mRNA (PMID 35163327)
- [the compound co-treated with perfluorooctanoic acid] results in increased expression of IGFBP5 mRNA (PMID 35163327)
- [the compound co-treated with perfluorooctanoic acid] results in increased expression of IGH-6 mRNA (PMID 35163327)
- [the compound co-treated with perfluorooctanoic acid] results in increased expression of IGHM mRNA (PMID 35163327)
- [the compound co-treated with perfluorooctanoic acid] results in increased expression of IGIP mRNA (PMID 35163327)
- [the compound co-treated with perfluorooctanoic acid] results in decreased expression of IGLON5 mRNA (PMID 35163327)
- [the compound co-treated with perfluorooctanoic acid] results in decreased expression of IGSF9 mRNA (PMID 35163327)
- [the compound co-treated with perfluorooctanoic acid] results in decreased expression of IGSF9B mRNA (PMID 35163327)
- [the compound co-treated with perfluorooctanoic acid] results in increased expression of IHO1 mRNA (PMID 35163327)
- [the compound co-treated with perfluorooctanoic acid] results in decreased expression of IKZF2 mRNA (PMID 35163327)
- [the compound co-treated with perfluorooctanoic acid] results in decreased expression of IL17RB mRNA (PMID 35163327)
- [the compound co-treated with perfluorooctanoic acid] results in decreased expression of IL18 mRNA (PMID 35163327)
- [the compound co-treated with perfluorooctanoic acid] results in increased expression of IL1R2 mRNA (PMID 35163327)
- [the compound co-treated with perfluorooctanoic acid] results in decreased expression of IL1RL2 mRNA (PMID 35163327)
- [the compound co-treated with perfluorooctanoic acid] results in increased expression of IL33 mRNA (PMID 35163327)
- [the compound co-treated with perfluorooctanoic acid] results in increased expression of IL4R mRNA (PMID 35163327)
- [the compound co-treated with perfluorooctanoic acid] results in increased expression of IL6R mRNA (PMID 35163327)
- [the compound co-treated with perfluorooctanoic acid] results in decreased expression of INAVA mRNA (PMID 35163327)
- [the compound co-treated with perfluorooctanoic acid] results in increased expression of INHBB mRNA (PMID 35163327)
- [the compound co-treated with perfluorooctanoic acid] results in increased expression of INHCA mRNA (PMID 35163327)
- [the compound co-treated with perfluorooctanoic acid] results in increased expression of INKA2 mRNA (PMID 35163327)
- [the compound co-treated with perfluorooctanoic acid] results in increased expression of INO80B mRNA (PMID 35163327)
- [the compound co-treated with perfluorooctanoic acid] results in decreased expression of IP6K3 mRNA (PMID 35163327)
- [the compound co-treated with perfluorooctanoic acid] results in decreased expression of IPCEF1 mRNA (PMID 35163327)
- [the compound co-treated with perfluorooctanoic acid] results in increased expression of IRAK3 mRNA (PMID 35163327)
- [the compound co-treated with perfluorooctanoic acid] results in decreased expression of IRF2BPL mRNA (PMID 35163327)
- [the compound co-treated with perfluorooctanoic acid] results in decreased expression of IRF6 mRNA (PMID 35163327)
- [the compound co-treated with perfluorooctanoic acid] results in increased expression of IRX1 mRNA (PMID 35163327)

Compound: Zeranol (MeSH D015029)
